Reaction: UTP + D-Glucose <-> UDP + Glucose 6-phosphate (SABIO-RK)

Homo sapiens: hexokinase (EC 2.7.1.1), HK1 (P19367). Source: Purification, properties, and evidence for two subtypes of human placenta hexokinase type I (PMID 3341751).
  UTP + D-Glucose => UDP + Glucose 6-phosphate; tissue placenta; rate law Michaelis-Menten; pH 8.1, 37 °C; Km(UTP) 0.005 M, Vmax 0.0001605 mol s^-1 g^-1, concentration(D-Glucose) 0.005 M, concentration(UTP) 0 to 0.005 M